# OPRL1
Type: protein
Organism: Homo sapiens
Identifier: P41146
Protein name: Nociceptin receptor

Targets:
1. OPRL1 up-regulates the activity of GNA14 by binding. PMID 31160049, PMID 35302493
2. OPRL1 up-regulates the activity of GNA15 by binding. PMID 37742189, PMID 35302493
3. OPRL1 up-regulates the activity of GNAI1 by binding. PMID 31160049, PMID 35302493
4. OPRL1 up-regulates the activity of GNAI2 by binding. PMID 35302493
5. OPRL1 up-regulates the activity of GNAI3 by binding. PMID 31160049
6. OPRL1 up-regulates the activity of GNAO1 by binding. PMID 37742189, PMID 35302493, PMID 31160049
7. OPRL1 up-regulates the activity of GNAZ by binding. PMID 35302493, PMID 31160049